# rogaratinib
Type: synthetic organic

Targets:
- fibroblast growth factor receptor 1 [FGFR1] (inhibitor, inhibition; pKi 7.9; human)
- fibroblast growth factor receptor 3 [FGFR3] (inhibitor, inhibition; pIC50 7.6; human)